Pathway figure: C/EBPB: A transcription factor associated with the irreversible progression of Alzheimer's disease
Paper: C/EBPβ: A transcription factor associated with the irreversible progression of Alzheimer's disease. Qing Yao, et al. CNS Neurosci Ther. 2024 Apr;30(4):e14721. PMC11033503, F2
Candidate Homo sapiens genes, from OCR of the figure and alias matching: GSK3B, APP, SET, BDNF, SRPK2

Caption: The molecular mechanisms underlying the C/EBPβ‐δ‐secretase signaling pathway expedite the progression of AD. The expression of δ‐secretase is regulated by the transcription factor C/EBPβ, which is regulated by the BDNF/TrkB signaling pathway. δ‐secretase is phosphorylated by Akt, which inhibits its activity, and SRPK2, which enhances its activity. The δ‐secretase cleaves APP and promotes the production of Aβ. The δ‐secretase also cleaves Tau, producing fragments that are prone to aggregation. The tau fragment derived from δ‐secretase‐enhanced BACE1 activity, which further promoted the production of Aβ. δ‐secretase‐derived SET fragments inhibit tau dephosphorylation, while δ secretase‐derived SRPK2 fragments affect tau selective splicing. Aβ and APP C586‐695 (C110) fragments ultimately stimulate the transcription of genes associated with AD by binding to and activating C/EBPβ. All of these pathways promote tau aggregation and the occurrence of AD.
